Regulon: AFT2 regulon
Species: Saccharomyces cerevisiae S288C
Database: Gene Ontology annotations (SGD)
Regulator gene: S000006123, Aft2p

Activated targets (1):
- DDL1 (S000005548), putative carboxylic ester hydrolase: target of positive regulation of transcription by RNA polymerase II, mutant phenotype, PMID 27402848
